RHEA:26014: 3,7-dideoxy-D-threo-hepto-2,6-diuolosonate = 3-dehydroquinate

Left side:
- 3,7-dideoxy-D-threo-hepto-2,6-diuolosonate: CHEBI:58868; formula C7H9O6, charge -1; SMILES CC(=O)[C@@H](O)[C@H](O)CC(=O)C(=O)[O-]
Right side:
- 3-dehydroquinate: CHEBI:32364; formula C7H9O6, charge -1; SMILES O=C1C[C@@](O)(C(=O)[O-])C[C@@H](O)[C@@H]1O
Reaction SMILES (left to right): CC(=O)[C@@H](O)[C@H](O)CC(=O)C(=O)[O-]>>O=C1C[C@@](O)(C(=O)[O-])C[C@@H](O)[C@@H]1O
Status: approved, chemically balanced.
Comment: RHEA:26014 part of RHEA:25956

Literature: PMID:15182204
